Pathway: dUMP biosynthesis
Organism: Hathewaya histolytica (Clostridium histolyticum)

Class: Pyrimidine metabolism

Sub-pathway: dUMP from dCTP
Step 1 of 1: dCTP deaminase, dUMP-forming, gene dcd, UniProt Q9ZNJ8, EC 3.5.4.30
  dCTP + 2 H2O = dUMP + NH4(+) + diphosphate [RHEA:19205]
  Function: Bifunctional enzyme that catalyzes both the deamination of dCTP to dUTP and the hydrolysis of dUTP to dUMP without releasing the toxic dUTP intermediate.
  Evidence for the pathway: by sequence model
